Network: TNF-JNK signaling pathway
KEGG network element N00446, Homo sapiens
Type: Reference

Definition
TNF -> TNFRSF1A -> (RIPK1+TRADD+TRAF2/5) -> (TAK1+TAB1/2) -> MKK4/7 -> JNK -> AP1

Steps
1) TNF activates TNFRSF1A.
2) TNFRSF1A activates (RIPK1+TRADD+TRAF2/5) (RIPK1+TRADD+(TRAF2, TRAF5)).
3) (RIPK1+TRADD+TRAF2/5) activates (TAK1+TAB1/2) (MAP3K7+(TAB1, TAB2)).
4) (TAK1+TAB1/2) activates MKK4/7 (MAP2K4, MAP2K7).
5) MKK4/7 activates JNK (MAPK8, MAPK9, MAPK10).
6) JNK activates AP1 (FOS, JUN).

Genes
  TNF; tumor necrosis factor (GeneID 7124)
  TNFRSF1A; TNF receptor superfamily member 1A (GeneID 7132)
  RIPK1; receptor interacting serine/threonine kinase 1 (GeneID 8737)
  TRADD; TNFRSF1A associated via death domain (GeneID 8717)
  TRAF2; TNF receptor associated factor 2 (GeneID 7186)
  TRAF5; TNF receptor associated factor 5 (GeneID 7188)
  MAP3K7; mitogen-activated protein kinase kinase kinase 7 (GeneID 6885)
  TAB1; TGF-beta activated kinase 1 (MAP3K7) binding protein 1 (GeneID 10454)
  TAB2; TGF-beta activated kinase 1 (MAP3K7) binding protein 2 (GeneID 23118)
  MAP2K4; mitogen-activated protein kinase kinase 4 (GeneID 6416)
  MAP2K7; mitogen-activated protein kinase kinase 7 (GeneID 5609)
  MAPK8; mitogen-activated protein kinase 8 (GeneID 5599)
  MAPK9; mitogen-activated protein kinase 9 (GeneID 5601)
  MAPK10; mitogen-activated protein kinase 10 (GeneID 5602)
  FOS; Fos proto-oncogene, AP-1 transcription factor subunit (GeneID 2353)
  JUN; Jun proto-oncogene, AP-1 transcription factor subunit (GeneID 3725)

Network maps
  TNF signaling (nt06516)
  TNF signaling (cancer) (nt06223)
  Huntington disease (nt06461)
  Human T-cell leukemia virus 1 (HTLV-1) (nt06160)
  Human immunodeficiency virus 1 (HIV-1) (nt06161)
  Pathogenic Escherichia coli (nt06180)
  Salmonella (nt06181)

Pathways
  TNF signaling pathway (hsa04668)

References
  Chu WM. Tumor necrosis factor. Cancer Lett 328:222-5 (2013) doi:10.1016/j.canlet.2012.10.014
  Newton K and Dixit VM. Signaling in innate immunity and inflammation. Cold Spring Harb Perspect Biol 4:a006049 (2012) doi:10.1101/cshperspect.a006049
